Organism: Rattus norvegicus

Ligands in cell-cell communication lists:
Bgn (Biglycan): listed by ConnectomeDB2025; inferred from the human pair; PMID 25260943
Ccn2 (CCN family member 2): listed by ConnectomeDB2025; inferred from the human pair; PMID 23142580
Fam3b: listed by ConnectomeDB2025; inferred from the human pair; PMID 33975953
Fgf1 (Fibroblast growth factor 1): listed by ConnectomeDB2025; inferred from the human pair; PMID 14732692, 16597617, 21894939, 24509440
Fgf16 (Fibroblast growth factor 16): listed by ConnectomeDB2025; inferred from the human pair; PMID 16597617
Fgf17 (Fibroblast growth factor 17): listed by ConnectomeDB2025; inferred from the human pair; PMID 16597617
Fgf18 (Fibroblast growth factor 18): listed by ConnectomeDB2025; inferred from the human pair; PMID 15781473, 16597617
Fgf19: listed by ConnectomeDB2025; inferred from the human pair; PMID 16597617
Fgf2 (Fibroblast growth factor 2): listed by ConnectomeDB2025; inferred from the human pair; PMID 10574949, 21894939
Fgf20 (Fibroblast growth factor 20): listed by ConnectomeDB2025; inferred from the human pair; PMID 16597617
Fgf21: listed by ConnectomeDB2025; inferred from the human pair; PMID 16597617
Fgf23 (Fibroblast growth factor 23): listed by ConnectomeDB2025; inferred from the human pair; PMID 12032146, 16081635, 16597617
Fgf4: listed by ConnectomeDB2025; inferred from the human pair; PMID 11486033
Fgf5 (Fibroblast growth factor 5): listed by ConnectomeDB2025; inferred from the human pair; PMID 8663044
Fgf6: listed by ConnectomeDB2025; inferred from the human pair; PMID 8663044
Fgf8: listed by ConnectomeDB2025; inferred from the human pair; PMID 10574949, 16597617, 8663044
Fgf9 (Fibroblast growth factor 9): listed by ConnectomeDB2025; PMID 10574949, 15231666, 16597617, 8576175, 8663044

Receptor: Fgfr3